Relations of Homo sapiens B3GNT5 in Recon X, through Pathway Commons
These relations were computed from reaction records, so a cited paper may support only one of the underlying steps.

B3GNT5 catalyses a step that follows the step catalysed by B3GNT3; SLC35D2 [PMID 9417100, 10393322, 11042166, 11283017, 11821425, 15082721 and 6 more].
B3GNT5 catalyses a step that precedes the step catalysed by B3GNT3 [PMID 10072769]; ENTPD4 [PMID 9556635, 10393803, 10858452].
B3GNT5 controls consumption of UDP-N-acetyl-alpha-D-glucosamine(2-) [PMID 9417100, 11042166, 11283017, 11821425, 15486459, 15560372 and 3 more].
B3GNT5 controls production of N-acetyl-beta-D-glucosaminyl-(1->3)-beta-D-galactosyl-(1->4)-beta-D-glucosylceramide(d18:1(4E)) [PMID 11283017, 20547865]; UDP(3-) [PMID 9417100, 11042166, 11283017, 11821425, 15486459, 15560372 and 3 more].